Castanea sativa (European Chestnut) Leaf Extracts Rich in Ursene and Oleanene Derivatives Block Staphylococcus aureus Virulence and Pathogenesis without Detectable Resistance
Castanea sativa (European Chestnut) Leaf Extracts Rich in Ursene and Oleanene Derivatives Block Staphylococcus aureus Virulence and Pathogenesis without Detectable Resistance. Cassandra L. Quave, et al. PLoS One. 2015;10(8):e0136486. PMC4546677, F1

The agr locus has been investigated in detail and is known to contain two divergent transcripts named RNAII and RNAIII []. The RNAII transcript is an operon of four genes, agrBDCA, that encode factors required to synthesize AIP and activate the regulatory cascade. Briefly, AgrD is the precursor peptide of AIP, AgrB is a membrane protease involved in generating AIP, AgrC is a histidine kinase that is activated by binding AIP, and AgrA is a response regulator that induces transcription of both RNAII and RNAIII. The RNAIII transcript yields a regulatory RNA molecule that acts as the primary effector of the agr system by up-regulating extracellular virulence factors and down-regulating cell surface proteins []. The agr pathway is illustrated here with potential target sites for 224C-F2.

Possible Homo sapiens genes, matched automatically to the figure's text: AIP, AURKAIP1, ACD, MPEG1, ERVK-8, ERVK-10, ERVK-9, ERVK-21, ERVK-18, ERVK-25, ERVK-24, ERVK-19
